# 3-hydroxy-2,6-dimethyl-5-methylene-heptanoyl-CoA dehydrogenase
KEGG reaction R06413

[Equation]
3-Hydroxy-2,6-dimethyl-5-methylene-heptanoyl-CoA + NAD+ <=> 2,6-Dimethyl-5-methylene-3-oxo-heptanoyl-CoA + NADH + H+

[Compounds]
  NAD+ (C00003, C21H28N7O14P2)
  NADH (C00004, C21H29N7O14P2)
  H+ (C00080, H)
  3-Hydroxy-2,6-dimethyl-5-methylene-heptanoyl-CoA (C11947, C31H52N7O18P3S)
  2,6-Dimethyl-5-methylene-3-oxo-heptanoyl-CoA (C11948, C31H50N7O18P3S)

[Substrate-product pairs]
  NAD+ / NADH (RC00001)
  3-Hydroxy-2,6-dimethyl-5-methylene-heptanoyl-CoA / 2,6-Dimethyl-5-methylene-3-oxo-heptanoyl-CoA (RC00089)

[Pathways]
  Pinene, camphor and geraniol degradation (map00907)

[Enzymes]
  (EC 1.1.-.-)
